Ligand: ZYBT1
Type: synthetic organic

Targets:
BMX non-receptor tyrosine kinase [BMX] (inhibitor, inhibition; pIC50 7.0; human; PMID 32790160)
Bruton tyrosine kinase [BTK] (inhibitor, irreversible inhibition, selective; pKi 7.8; human; PMID 32790160)
Bruton tyrosine kinase [BTK] (inhibitor, irreversible inhibition; pIC50 9.0; human; PMID 32790160)
tec protein tyrosine kinase [TEC] (inhibitor, inhibition; pIC50 7.6; human; PMID 32790160)